1,2-bis(2-aminophenoxy)ethane-N,N,N',N'-tetraacetic acid
Oncorhynchus mykiss, Comparative Toxicogenomics Database, MeSH C025603

Interactions in context:
- 1,2-bis(2-aminophenoxy)ethane-N,N,N',N'-tetraacetic acid inhibits the reaction [GH1 protein promotes the reaction [Cadmium Chloride results in increased expression of MTNA mRNA]] (PMID 17027146)
- 1,2-bis(2-aminophenoxy)ethane-N,N,N',N'-tetraacetic acid inhibits the reaction [GH1 protein promotes the reaction [Cadmium Chloride results in increased expression of MTNB mRNA]] (PMID 17027146)
- 1,2-bis(2-aminophenoxy)ethane-N,N,N',N'-tetraacetic acid inhibits the reaction [Cadmium Chloride results in increased expression of MTNA mRNA] (PMID 17027146)
